Proteins-with-incorrect-disulfides (cpd27992) in ModelSEED biochemistry

Synonyms: a protein with incorrect disulfide bonds

MetaCyc Proteins-with-incorrect-disulfides

Consumed in:
- Proteins-with-incorrect-disulfides <=> Proteins-with-correct-disulfides (rxn18983, EC 5.3.4.1)
- Proteins-with-incorrect-disulfides + a [reduced DsbC protein] <=> Protein-Red-Disulfides + an [oxidized DsbC protein] (rxn57382)
- Proteins-with-incorrect-disulfides + a [reduced DsbG protein] <=> Protein-Red-Disulfides + an [oxidized DsbG protein] (rxn58053)